Regulator: HOXB2 (homeobox B2)
Species: Homo sapiens
Database: CollecTRI2
Regulator class: DNA-binding transcription factor
Content: signed links from curated resources and from text mining of abstracts (ExTRI2); counts in brackets are statements of an increase or a decrease

Activated targets (11):
- AKT1 (AKT serine/threonine kinase 1): ExTRI2; PMID 32696872
- ALX4 (ALX homeobox 4): ExTRI2; PMID 20625746
- CCT6A (chaperonin containing TCP1 subunit 6A): ExTRI2; PMID 35315492
- HOXB1 (homeobox B1): ExTRI2 (2 up, 0 down); PMID 9012503
- HOXB4 (homeobox B4): ExTRI2 (2 up, 0 down); PMID 9012503, 11518511
- ITGB4 (integrin subunit beta 4): ExTRI2; PMID 18751384
- LAMA4 (laminin subunit alpha 4): ExTRI2; PMID 18751384
- LGALS3BP (galectin 3 binding protein): ExTRI2; PMID 18751384
- NUSAP1 (nucleolar and spindle associated protein 1): ExTRI2 (3 up, 0 down); PMID 35485274
- OTX2 (orthodenticle homeobox 2): ExTRI2, SIGNOR (3 up, 0 down); PMID 9556594
- PHOX2B (paired like homeobox 2B): ExTRI2, GOA (2 up, 0 down); PMID 15289435

Targets with no sign in the literature, given a positive sign by the database's default rules (3):
- CYP4F3 (cytochrome P450 family 4 subfamily F member 3): ExTRI2; PMID 31810962
- HBG1 (hemoglobin subunit gamma 1): ExTRI2; PMID 10595394
- LMO1 (LIM domain only 1): ExTRI2; PMID 17676642
